Evx2 (MGI:MGI:95462)
GO-CAM causal activity model. Organism: Mus musculus.

Annotated activities:
- Evx2 acts causally upstream of or within limb morphogenesis [mutant phenotype: PMID 8978698]